Text mining of the figure suggests these Homo sapiens genes: BAX, STAT3, CD81, MTOR

Caption: The main molecular mechanism of EGCG in HCC. When hepatocytes are exposed to hepatitis virus, EGCG inhibits the viral entry into the cells by reducing the viral adherence and downregulating viral receptors on the surface of hepatocytes. In terms of antitumor, EGCG downregulates multiple tumor-related molecules and signaling pathways, including RTKs, MAPK/ERK, PI3K/Akt, mTOR, NF-κB, STAT-3, HIF-1α and MMPs, to inhibit proliferation, angiogenesis, invasion, and migration. Simultaneously, EGCG upregulates p21 expression to induce cell cycle arrest. Additionally, the antitumor effects of EGCG are manifested in the stimulation of apoptosis through activating mitochondrial cytochrome C and TRAIL/TRAILR pathways. The activation of AMPK pathway is also involved in the regulation of EGCG in autophagy of hepatoma cells. In mitochondria, EGCG blocks the metabolic reprogramming of hepatoma cells by inhibiting the activity of HMG-CoA lyase, thereby reducing the production of ketone body. This figure was drew using Figdraw.
Paper: The potential of epigallocatechin gallate in the chemoprevention and therapy of hepatocellular carcinoma. Dongming Li, et al. Front Pharmacol. 2023;14:1201085. PMC10244546, F1
Pathway figure: Potential of epigallocatechin gallate in the chemoprevention and therapy of hepatocellular carcinoma
